Relations of Homo sapiens LTB4R2 in Comparative Toxicogenomics Database, through Pathway Commons
This database curates links between chemicals and genes. Its gene-to-gene pairs are inferred by rule, often only because both genes are linked to the same chemical, so the cited papers may not show a direct effect.

LTB4R2 has its state changed by ALOX5 [PMID 9609743, 9742967, 11006272, 15501964, 18096136, 20436887]; ALOX5AP [PMID 9609743, 11006272]; C5 [PMID 10477617, 11006272]; CYP1A2 [PMID 11006272, 12675279]; CYP2B6 [PMID 11006272, 12675279]; CYP2C19 [PMID 11006272, 12675279]; CYP2D6 [PMID 11006272, 12675279]; HCAR2 [PMID 11006272]; IL1B [PMID 11006272, 18759268]; KNG1 [PMID 11006272, 16674924]; LTA4H [PMID 2827578, 11006272, 17371808, 20840853].
LTB4R2 is affected by 2,2',4,4',5,5'-hexachlorobiphenyl [PMID 23146750]; 2,2',4,4'-Tetrabromodiphenyl ether [PMID 23146750]; 3,3',4,4',5-pentachlorobiphenyl [PMID 23146750]; HETE; Resveratrol [PMID 23557933]; aristolochic acid A [PMID 33212167]; benzo[a]pyrene [PMID 27901495]; bisphenol A [PMID 23146750, 27685785, 30816183, 32528016]; leukotriene B4; leukotriene B5; mancozeb [PMID 33396126]; perfluorooctanoic acid [PMID 23146750].